Reactions of EC class 1.6.4 outside named pathways (BKMS-react)

- protein-disulfide reductase [NAD(P)H] (EC 1.6.4.4): protein with reduced L-cysteine residues + NAD+ = protein with a disulfide bond + NADH + H+
   note: natural substrates, generic, protein
   ids: MetaCyc 1.6.4.4-RXN_WOP